CTFC-TAF1 complex

Organism: Homo sapiens

Subunits:
Transcriptional repressor CTCF (CTCF, UniProt P49711). Chromatin binding factor that binds to DNA sequence specific sites. Involved in transcriptional regulation by binding to chromatin insulators and preventing interaction between promoter and nearby enhancers and silencers. Acts as transcriptional repressor binding to promoters of vertebrate MYC gene and BAG1 gene. Also binds to the PLK and PIM1 promoters. Acts as a transcriptional activator of APP. Regulates APOA1/C3/A4/A5 gene cluster and controls MHC class II gene expression. Plays an essential role in oocyte and preimplantation embryo development by activating or repressing transcription. Seems to act as tumor suppressor. Plays a critical role in the epigenetic regulation. Participates in the allele-specific gene expression at the imprinted IGF2/H19 gene locus. On the maternal allele, binding within the H19 imprinting control region (ICR) mediates maternally inherited higher-order chromatin conformation to restrict enhancer access to IGF2. Plays a critical role in gene silencing over considerable distances in the genome. Preferentially interacts with unmethylated DNA, preventing spreading of CpG methylation and maintaining methylation-free zones. Inversely, binding to target sites is prevented by CpG methylation. Plays a important role in chromatin remodeling. Can dimerize when it is bound to different DNA sequences, mediating long-range chromatin looping. Mediates interchromosomal association between IGF2/H19 and WSB1/NF1 and may direct distant DNA segments to a common transcription factory. Causes local loss of histone acetylation and gain of histone methylation in the beta-globin locus, without affecting transcription. When bound to chromatin, it provides an anchor point for nucleosomes positioning. Seems to be essential for homologous X-chromosome pairing. May participate with Tsix in establishing a regulatable epigenetic switch for X chromosome inactivation. May play a role in preventing the propagation of stable methylation at the escape genes from X- inactivation. Involved in sister chromatid cohesion. Associates with both centromeres and chromosomal arms during metaphase and required for cohesin localization to CTCF sites. Regulates asynchronous replication of IGF2/H19.
Protein SET (SET, UniProt Q01105). Multitasking protein, involved in apoptosis, transcription, nucleosome assembly and histone binding. Isoform 2 anti-apoptotic activity is mediated by inhibition of the GZMA- activated DNase, NME1. In the course of cytotoxic T-lymphocyte (CTL)-induced apoptosis, GZMA cleaves SET, disrupting its binding to NME1 and releasing NME1 inhibition. Isoform 1 and isoform 2 are potent inhibitors of protein phosphatase 2A. Isoform 1 and isoform 2 inhibit EP300/CREBBP and PCAF-mediated acetylation of histones (HAT) and nucleosomes, most probably by masking the accessibility of lysines of histones to the acetylases. The predominant target for inhibition is histone H4. HAT inhibition leads to silencing of HAT-dependent transcription and prevents active demethylation of DNA. Both isoforms stimulate DNA replication of the adenovirus genome complexed with viral core proteins; however, isoform 2 specific activity is higher